cystathionine gamma-lyase
Rhea reaction RHEA:24931

Enzyme classification: EC 4.4.1.1, cystathionine gamma-lyase; EC 4.4.1.28, L-cysteine desulfidase
Equation: L-cysteine + H2O = hydrogen sulfide + pyruvate + NH4(+) + H(+)
Left side:
- L-cysteine [L-cysteine zwitterion]: CHEBI:35235; formula C3H7NO2S, charge 0; SMILES [NH3+][C@@H](CS)C(=O)[O-]
- H2O [water]: CHEBI:15377; formula H2O, charge 0; SMILES O
Right side:
- hydrogen sulfide [hydrosulfide]: CHEBI:29919; formula HS, charge -1; SMILES [SH-]
- pyruvate: CHEBI:15361; formula C3H3O3, charge -1; SMILES CC(=O)C(=O)[O-]
- NH4(+) [ammonium]: CHEBI:28938; formula H4N, charge 1; SMILES [NH4+]
- H(+) [hydron]: CHEBI:15378; formula H, charge 1; SMILES [H+]
Reaction SMILES (left to right): [NH3+][C@@H](CS)C(=O)[O-].[H]O[H]>>[H][S-].CC(=O)C(=O)[O-].[H][N+]([H])([H])[H].[H+]
Status: approved, chemically balanced.
Gene Ontology function: GO:0080146 L-cysteine desulfhydrase activity
Cross-references: EcoCyc LCYSDESULF-RXN; MetaCyc LCYSDESULF-RXN; Reactome R-HSA-1614614.5; KEGG R00782
Comment: Multi-step reaction: RHEA:43036 and RHEA:40667 and RHEA:40671.

Enzymes curated in Swiss-Prot (19 proteins, 18 organisms):
- Escherichia coli (strain K12): metC, Cystathionine beta-lyase MetC (P06721; experimental; PMID:12883870)
- Fusobacterium nucleatum subsp. nucleatum (strain ATCC 25586 / DSM 15643 / BCRC 10681 / CIP 101130 / JCM 8532 / KCTC 2640 / LMG 13131 / VPI 4355): FN1419, L-methionine gamma-lyase (Q8RDT4; experimental; PMID:21798982)
- Homo sapiens (Human): CTH, Cystathionine gamma-lyase (P32929; physiological direction left-to-right; experimental; PMID:10212249, PMID:18476726, PMID:19019829, PMID:19261609, PMID:19961860)
- Methanocaldococcus jannaschii (strain ATCC 43067 / DSM 2661 / JAL-1 / JCM 10045 / NBRC 100440) (Methanococcus jannaschii): MJ1025, L-cysteine desulfidase (Q58431; experimental; PMID:15683250)
- Mycobacterium tuberculosis (strain ATCC 25618 / H37Rv): cds1, L-cysteine desulfhydrase Cds1 (O69652; physiological direction left-to-right; experimental; PMID:34439535)
- Streptomyces avermitilis (strain ATCC 31267 / DSM 46492 / JCM 5070 / NBRC 14893 / NCIMB 12804 / NRRL 8165 / MA-4680): mgl, L-methionine gamma-lyase (Q826W3; experimental; PMID:25817696)
- Arabidopsis thaliana (Mouse-ear cress): LCD, L-cysteine desulfhydrase (Q9M1R1)
- Dictyostelium discoideum (Social amoeba): cysA, Cystathionine gamma-lyase (Q55DV9; physiological direction left-to-right; by similarity)
- Macaca fascicularis (Crab-eating macaque) (Cynomolgus monkey): CTH, Cystathionine gamma-lyase (Q60HG7; physiological direction left-to-right; by similarity)
- Methanococcus maripaludis (strain C5 / ATCC BAA-1333): MmarC5_0110, L-cysteine desulfidase (A4FW56; by similarity)
- Methanococcus maripaludis (strain C6 / ATCC BAA-1332): MmarC6_1205, L-cysteine desulfidase (A9A9J5; by similarity)
- Methanococcus maripaludis (strain C7 / ATCC BAA-1331): MmarC7_0713, L-cysteine desulfidase (A6VH54; by similarity)
- Methanococcus maripaludis (strain DSM 14266 / JCM 13030 / NBRC 101832 / S2 / LL): MMP1468, L-cysteine desulfidase (Q6LX84; by similarity)
- Mus musculus (Mouse): Cth, Cystathionine gamma-lyase (Q8VCN5; physiological direction left-to-right; curator inference; PMID:19903941)
- Mycobacterium tuberculosis (strain ATCC 25177 / H37Ra): cds1, L-cysteine desulfhydrase Cds1 (A5U908; physiological direction left-to-right; by sequence model)
- Oryza sativa subsp. japonica (Rice): Os01g0290600, Putative L-cysteine desulfhydrase 2 (Q5JNT6); Os01g0290100, Putative L-cysteine desulfhydrase 1 (Q9LGZ2)
- Rattus norvegicus (Rat): Cth, Cystathionine gamma-lyase (P18757; physiological direction left-to-right; by similarity)
- Sus scrofa (Pig): CTH, Cystathionine gamma-lyase (Q19QT7; physiological direction left-to-right; by similarity)

Literature: PMID:19261609, PMID:15683250
